Enzyme: diphosphate---serine phosphotransferase
EC 2.7.1.80
Class: Transferases > Transferring phosphorus-containing groups > Phosphotransferases with an alcohol group as acceptor
Systematic name: diphosphate:L-serine O-phosphotransferase
Also called: pyrophosphate-serine phosphotransferase; pyrophosphate-L-serine phosphotransferase

Reaction:
  diphosphate + L-serine = phosphate + O-phospho-L-serine

Reactions in KEGG:
  Diphosphate + L-Serine <=> Orthophosphate + O-Phospho-L-serine (R00584)

Substrates:
  diphosphate; L-serine

Products:
  phosphate; O-phospho-L-serine

History:
  EC 2.7.1.80 created 1972

References:
  Cagen LM and Friedmann HC. Enzymatic phosphorylation of serine. J Biol Chem 247:3382-92 (1972) PMID:4337852
